Possible Homo sapiens genes, matched automatically to the figure's text: TRANK1, IL1A, KMO, IL1B, ID1, ID2

Caption: The hypothesis of the gut microbiota in bipolar disorder. (a) Altered astrocyte-microglia crosstalk (AAMC) hypothesis. (b) The gut microbiota-dependent type 1 interferon (IFN) signaling is sufficient to induce overexpression of the bipolar susceptibility gene TRANK1, leading to compromised blood-brain barrier integrity and facilitating the entry of inflammatory mediators into the brain. (c) The increased kynurenine pathway activity may be considered either in the context of tryptophan depletion and reduced serotonin synthesis, or as a cause of increased levels of neuroactive kynurenine metabolites
Paper: Gut Microbiota and Bipolar Disorder: Advances in Translational Applications. Liujiao Yan, et al. Curr Neuropharmacol. 2025 Jul 17;24(5). PMC13270089, F3
Pathway figure: Hypothesis of the gut microbiota in bipolar disorder
